Pathway figure: BTK inhibition sensitizes acute lymphoblastic leukemia to asparaginase by suppressing the amino acid response pathway
Paper: BTK inhibition sensitizes acute lymphoblastic leukemia to asparaginase by suppressing the amino acid response pathway. Miriam Butler, et al. Blood. 2021 Dec 9;138(23):2383-2395. PMC8832462, GA1

Caption: Figure
